Relations of Homo sapiens LINC02389 in Comparative Toxicogenomics Database, through Pathway Commons

LINC02389 is affected by aflatoxin B1 [PMID 30157460]; bisphenol A [PMID 31715268].